peptidoglycan glycosyltransferase
Rhea reaction RHEA:23708 (part 1 of 2)

Enzyme classification: EC 2.4.99.28, peptidoglycan glycosyltransferase
Equation: [GlcNAc-(1->4)-Mur2Ac(oyl-L-Ala-gamma-D-Glu-L-Lys-D-Ala-D-Ala)](n)-di-trans,octa-cis-undecaprenyl diphosphate + beta-D-GlcNAc-(1->4)-Mur2Ac(oyl-L-Ala-gamma-D-Glu-L-Lys-D-Ala-D-Ala)-di-trans,octa-cis-undecaprenyl diphosphate = [GlcNAc-(1->4)-Mur2Ac(oyl-L-Ala-gamma-D-Glu-L-Lys-D-Ala-D-Ala)](n+1)-di-trans,octa-cis-undecaprenyl diphosphate + di-trans,octa-cis-undecaprenyl diphosphate + H(+)
Left side:
- [GlcNAc-(1->4)-Mur2Ac(oyl-L-Ala-gamma-D-Glu-L-Lys-D-Ala-D-Ala)](n)-di-trans,octa-cis-undecaprenyl diphosphate: POLYMER:9602; formula C55H90O7P2(C39H63N8O19)n, charge (-2)(-1)n; polymer of CHEBI:78435
- beta-D-GlcNAc-(1->4)-Mur2Ac(oyl-L-Ala-gamma-D-Glu-L-Lys-D-Ala-D-Ala)-di-trans,octa-cis-undecaprenyl diphosphate [lipid II(3−)]: CHEBI:60033; formula C94H153N8O26P2, charge -3; SMILES CC(=O)N[C@H]1[C@H](O[C@H]2[C@H](O[C@H](C)C(=O)N[C@@H](C)C(=O)N[C@H](CCC(=O)N[C@@H](CCCC[NH3+])C(=O)N[C@H](C)C(=O)N[C@H](C)C(=O)[O-])C(=O)[O-])[C@@H](NC(C)=O)[C@@H](OP(=O)([O-])OP(=O)([O-])OC/C=C(/C)CC/C=C(/C)CC/C=C(/C)CC/C=C(/C)CC/C=C(/C)CC/C=C(/C)CC/C=C(/C)CC/C=C(/C)CC/C=C(\C)CC/C=C(\C)CCC=C(C)C)O[C@@H]2CO)O[C@H](CO)[C@@H](O)[C@@H]1O
Right side:
- [GlcNAc-(1->4)-Mur2Ac(oyl-L-Ala-gamma-D-Glu-L-Lys-D-Ala-D-Ala)](n+1)-di-trans,octa-cis-undecaprenyl diphosphate: POLYMER:9603; formula C55H90O7P2(C39H63N8O19)n+1, charge (-2)(-1)n+1; polymer of CHEBI:78435
- di-trans,octa-cis-undecaprenyl diphosphate [ditrans,polycis-undecaprenyl diphosphate(3−)]: CHEBI:58405; formula C55H89O7P2, charge -3; SMILES CC(C)=CCC/C(C)=C/CC/C(C)=C/CC/C(C)=C\CC/C(C)=C\CC/C(C)=C\CC/C(C)=C\CC/C(C)=C\CC/C(C)=C\CC/C(C)=C\CC/C(C)=C\COP(=O)([O-])OP(=O)([O-])[O-]
- H(+) [hydron]: CHEBI:15378; formula H, charge 1; SMILES [H+]
Status: approved, chemically balanced.
Gene Ontology function: GO:0008955 peptidoglycan glycosyltransferase activity
Cross-references: MetaCyc 2.4.1.129-RXN; KEGG R06178

Enzymes curated in Swiss-Prot (323 proteins, 275 organisms):
- Bacillus subtilis (strain 168): ftsW, Probable peptidoglycan glycosyltransferase FtsW (O07639; by similarity); pbpF, Penicillin-binding protein 1F (P38050; by similarity); rodA, Peptidoglycan glycosyltransferase RodA (P39604; experimental; PMID:27525505); ponA, Penicillin-binding protein 1A/1B (P39793; by similarity); pbpD, Penicillin-binding protein 4 (P40750; by similarity); pbpG, Penicillin-binding protein 2D (P70997; by similarity)
- Escherichia coli (strain K12): mrcA, Penicillin-binding protein 1A (P02918; experimental; PMID:7006606); mrcB, Penicillin-binding protein 1B (P02919; experimental; PMID:19458048, PMID:6389538); ftsW, Probable peptidoglycan glycosyltransferase FtsW (P0ABG4; by sequence model); mrdB, Peptidoglycan glycosyltransferase MrdB (P0ABG7; experimental; PMID:27643381, PMID:37620344); mtgA, Biosynthetic peptidoglycan transglycosylase (P46022; experimental; PMID:18165305, PMID:8772200); pbpC, Penicillin-binding protein 1C (P76577; experimental; PMID:10542235)
- Staphylococcus aureus (strain NCTC 8325 / PS 47): mgt, Monofunctional glycosyltransferase (Q93Q23; experimental; PMID:11466281)
- Streptococcus pneumoniae (strain ATCC BAA-255 / R6): pbp2a, Penicillin-binding protein 2a (Q8DNB6; experimental; PMID:12867450, PMID:22487093); pbpA, Penicillin-binding protein 1A (Q8DR59; by similarity)
- Acinetobacter baumannii (strain AB0057): mtgA, Biosynthetic peptidoglycan transglycosylase (B7I8R1; by sequence model)
- Acinetobacter baumannii (strain AB307-0294): mtgA, Biosynthetic peptidoglycan transglycosylase (B7GXW9; by sequence model)
- Acinetobacter baumannii (strain ACICU): mtgA, Biosynthetic peptidoglycan transglycosylase (B2HVP6; by sequence model)
- Acinetobacter baumannii (strain ATCC 17978 / DSM 105126 / CIP 53.77 / LMG 1025 / NCDC KC755 / 5377): mtgA, Biosynthetic peptidoglycan transglycosylase (A3M3C7; by sequence model)
- Acinetobacter baumannii (strain AYE): mtgA, Biosynthetic peptidoglycan transglycosylase (B0V9M4; by sequence model)
- Acinetobacter baumannii (strain SDF): mtgA, Biosynthetic peptidoglycan transglycosylase (B0VSQ2; by sequence model)
- Acinetobacter baylyi (strain ATCC 33305 / BD413 / ADP1): mtgA, Biosynthetic peptidoglycan transglycosylase (O24849; by sequence model); ftsW, Probable peptidoglycan glycosyltransferase FtsW (Q6FFC1; by sequence model)
- Aeromonas hydrophila subsp. hydrophila (strain ATCC 7966 / DSM 30187 / BCRC 13018 / CCUG 14551 / JCM 1027 / KCTC 2358 / NCIMB 9240 / NCTC 8049): mtgA, Biosynthetic peptidoglycan transglycosylase (A0KK53; by sequence model)
- Aeromonas salmonicida (strain A449): ftsW, Probable peptidoglycan glycosyltransferase FtsW (A4SI55; by sequence model)
- Agrobacterium fabrum (strain C58 / ATCC 33970) (Agrobacterium tumefaciens (strain C58)): mtgA, Biosynthetic peptidoglycan transglycosylase (Q8UBX8; by sequence model)
- Alcanivorax borkumensis (strain ATCC 700651 / DSM 11573 / NCIMB 13689 / SK2): mtgA, Biosynthetic peptidoglycan transglycosylase (Q0VLR6; by sequence model); ftsW, Probable peptidoglycan glycosyltransferase FtsW (Q0VS03; by sequence model)
- Aliivibrio salmonicida (strain LFI1238) (Vibrio salmonicida (strain LFI1238)): ftsW, Probable peptidoglycan glycosyltransferase FtsW (B6ELH6; by sequence model)
- Alkalilimnicola ehrlichii (strain ATCC BAA-1101 / DSM 17681 / MLHE-1): ftsW, Probable peptidoglycan glycosyltransferase FtsW (Q0A6K1; by sequence model)
- Allochromatium vinosum (strain ATCC 17899 / DSM 180 / NBRC 103801 / NCIMB 10441 / D) (Chromatium vinosum): ftsW, Probable peptidoglycan glycosyltransferase FtsW (D3RVH4; by sequence model)
- Alteromonas naphthalenivorans: ftsW, Probable peptidoglycan glycosyltransferase FtsW (F5ZBR5; by sequence model)
- Aquifex aeolicus (strain VF5): mrcA, Penicillin-binding protein 1A (O66874; by similarity)
- Aromatoleum aromaticum (strain DSM 19018 / LMG 30748 / EbN1) (Azoarcus sp. (strain EbN1)): mtgA, Biosynthetic peptidoglycan transglycosylase (Q5P6J8; by sequence model); ftsW, Probable peptidoglycan glycosyltransferase FtsW (Q5P6Z5; by sequence model)
- Azoarcus olearius: mtgA, Biosynthetic peptidoglycan transglycosylase (A1K3B8; by sequence model)
- Bacteroides fragilis (strain ATCC 25285 / DSM 2151 / CCUG 4856 / JCM 11019 / LMG 10263 / NCTC 9343 / Onslow / VPI 2553 / EN-2): mtgA, Biosynthetic peptidoglycan transglycosylase (Q3V7G2; by sequence model)
- Bacteroides fragilis (strain YCH46): mtgA, Biosynthetic peptidoglycan transglycosylase (Q3V815; by sequence model)
- Bacteroides thetaiotaomicron (strain ATCC 29148 / DSM 2079 / JCM 5827 / CCUG 10774 / NCTC 10582 / VPI-5482 / E50): mtgA, Biosynthetic peptidoglycan transglycosylase (Q8A8H2; by sequence model)
- Bdellovibrio bacteriovorus (strain ATCC 15356 / DSM 50701 / NCIMB 9529 / HD100): mtgA, Biosynthetic peptidoglycan transglycosylase (Q3V7R3; by sequence model)
- Blochmanniella pennsylvanica (strain BPEN): ftsW, Probable peptidoglycan glycosyltransferase FtsW (Q493Q2; by sequence model)
- Bordetella avium (strain 197N): mtgA, Biosynthetic peptidoglycan transglycosylase (Q2KUU2; by sequence model)
- Bordetella bronchiseptica (strain ATCC BAA-588 / NCTC 13252 / RB50) (Alcaligenes bronchisepticus): mtgA, Biosynthetic peptidoglycan transglycosylase (Q7WF82; by sequence model)
- Bordetella parapertussis (strain 12822 / ATCC BAA-587 / NCTC 13253): mtgA, Biosynthetic peptidoglycan transglycosylase (Q7W3V2; by sequence model)
- Bordetella pertussis (strain Tohama I / ATCC BAA-589 / NCTC 13251): mtgA, Biosynthetic peptidoglycan transglycosylase (Q7W039; by sequence model)
- Borreliella burgdorferi (strain ATCC 35210 / DSM 4680 / CIP 102532 / B31) (Borrelia burgdorferi): ftsW, Probable peptidoglycan glycosyltransferase FtsW (Q44775; by similarity)
- Bradyrhizobium diazoefficiens (strain JCM 10833 / BCRC 13528 / IAM 13628 / NBRC 14792 / USDA 110): mtgA, Biosynthetic peptidoglycan transglycosylase (Q89VU8; by sequence model)
- Brucella melitensis biotype 1 (strain ATCC 23456 / CCUG 17765 / NCTC 10094 / 16M): mtgA, Biosynthetic peptidoglycan transglycosylase (Q8YJ15; by sequence model)
- Brucella suis biovar 1 (strain 1330): mtgA, Biosynthetic peptidoglycan transglycosylase (Q8FYT4; by sequence model)
- Buchnera aphidicola subsp. Acyrthosiphon pisum (strain APS) (Acyrthosiphon pisum symbiotic bacterium): mrcB, Penicillin-binding protein 1B (P57296; by similarity); ftsW, Probable peptidoglycan glycosyltransferase FtsW (P57312; by sequence model)
- Buchnera aphidicola subsp. Baizongia pistaciae (strain Bp): ftsW, Probable peptidoglycan glycosyltransferase FtsW (Q89AQ3; by sequence model); mrcB, Penicillin-binding protein 1B (Q89AR2; by similarity)
- Buchnera aphidicola subsp. Schizaphis graminum (strain Sg): ftsW, Probable peptidoglycan glycosyltransferase FtsW (Q8K9T3; by sequence model)
- Burkholderia ambifaria (strain ATCC BAA-244 / DSM 16087 / CCUG 44356 / LMG 19182 / AMMD) (Burkholderia cepacia (strain AMMD)): mtgA, Biosynthetic peptidoglycan transglycosylase (Q0BIE9; by sequence model)
- Burkholderia ambifaria (strain MC40-6): mtgA, Biosynthetic peptidoglycan transglycosylase (B1YSX5; by sequence model)
- Burkholderia cenocepacia (strain HI2424): mtgA, Biosynthetic peptidoglycan transglycosylase (A0K4E0; by sequence model)
- Burkholderia lata (strain ATCC 17760 / DSM 23089 / LMG 22485 / NCIMB 9086 / R18194 / 383): mtgA, Biosynthetic peptidoglycan transglycosylase (Q39JR9; by sequence model)
- Burkholderia mallei (strain ATCC 23344): mtgA, Biosynthetic peptidoglycan transglycosylase (Q3V7M0; by sequence model)
- Burkholderia multivorans (strain ATCC 17616 / 249): mtgA, Biosynthetic peptidoglycan transglycosylase (A9AI31; by sequence model)
- Burkholderia orbicola (strain AU 1054): mtgA, Biosynthetic peptidoglycan transglycosylase (Q1BZB0; by sequence model)
- Burkholderia orbicola (strain MC0-3): mtgA, Biosynthetic peptidoglycan transglycosylase (B1JVD0; by sequence model)
- Burkholderia pseudomallei (strain K96243): mtgA, Biosynthetic peptidoglycan transglycosylase (Q63QP9; by sequence model)
- Burkholderia thailandensis (strain ATCC 700388 / DSM 13276 / CCUG 48851 / CIP 106301 / E264): mtgA, Biosynthetic peptidoglycan transglycosylase (Q2SZD0; by sequence model); ftsW, Probable peptidoglycan glycosyltransferase FtsW (Q2SZI4; by sequence model)
- Burkholderia vietnamiensis (strain G4 / LMG 22486) (Burkholderia cepacia (strain R1808)): mtgA, Biosynthetic peptidoglycan transglycosylase (A4JBE7; by sequence model)
- Caulobacter vibrioides (strain ATCC 19089 / CIP 103742 / CB 15) (Caulobacter crescentus): mtgA, Biosynthetic peptidoglycan transglycosylase (Q9ABA6; by sequence model)
- Caulobacter vibrioides (strain NA1000 / CB15N) (Caulobacter crescentus): mtgA, Biosynthetic peptidoglycan transglycosylase (B8GYX9; by sequence model); ftsW, Probable peptidoglycan glycosyltransferase FtsW (B8H092; by similarity)
- Cellvibrio japonicus (strain Ueda107) (Pseudomonas fluorescens subsp. cellulosa): ftsW, Probable peptidoglycan glycosyltransferase FtsW (B3PCM1; by sequence model)
- Chelativorans sp. (strain BNC1): mtgA, Biosynthetic peptidoglycan transglycosylase (Q11CS6; by sequence model)
- Chromobacterium violaceum (strain ATCC 12472 / DSM 30191 / JCM 1249 / CCUG 213 / NBRC 12614 / NCIMB 9131 / NCTC 9757 / MK): mtgA, Biosynthetic peptidoglycan transglycosylase (Q7NS41; by sequence model)
- Chromohalobacter israelensis (strain ATCC BAA-138 / DSM 3043 / CIP 106854 / NCIMB 13768 / 1H11) (Chromohalobacter salexigens): mtgA, Biosynthetic peptidoglycan transglycosylase (Q1QYT5; by sequence model)
- Citrobacter koseri (strain ATCC BAA-895 / CDC 4225-83 / SGSC4696): mtgA, Biosynthetic peptidoglycan transglycosylase (A8AQ99; by sequence model)
- Clostridium acetobutylicum (strain ATCC 824 / DSM 792 / JCM 1419 / IAM 19013 / LMG 5710 / NBRC 13948 / NRRL B-527 / VKM B-1787 / 2291 / W): pbpA, Penicillin-binding protein 1A (Q97GR5; by similarity)
- Clostridium botulinum (strain ATCC 19397 / Type A): pbpA, Penicillin-binding protein 1A (A7FY32; by similarity)
- Clostridium botulinum (strain Hall / ATCC 3502 / NCTC 13319 / Type A): pbpA, Penicillin-binding protein 1A (A5I6G4; by similarity)
- Clostridium botulinum (strain Langeland / NCTC 10281 / Type F): pbpA, Penicillin-binding protein 1A (A7GHV1; by similarity)
- Clostridium novyi (strain NT): pbpA, Penicillin-binding protein 1A (A0PZT1; by similarity)
- Clostridium perfringens (strain 13 / Type A): pbpA, Penicillin-binding protein 1A (Q8XJ01; by similarity)
- Clostridium perfringens (strain ATCC 13124 / DSM 756 / JCM 1290 / NCIMB 6125 / NCTC 8237 / Type A): pbpA, Penicillin-binding protein 1A (Q0TNZ8; by similarity)
- Clostridium perfringens (strain SM101 / Type A): pbpA, Penicillin-binding protein 1A (Q0SRL7; by similarity)
- Clostridium tetani (strain Massachusetts / E88): pbpA, Penicillin-binding protein 1A (Q891X1; by similarity)
- Coxiella burnetii (strain RSA 493 / Nine Mile phase I): ftsW, Probable peptidoglycan glycosyltransferase FtsW (Q9XCY0; by sequence model)
- Cronobacter sakazakii (strain ATCC BAA-894) (Enterobacter sakazakii): mtgA, Biosynthetic peptidoglycan transglycosylase (A7MJD8; by sequence model)
- Cupriavidus metallidurans (strain ATCC 43123 / DSM 2839 / NBRC 102507 / CH34) (Ralstonia metallidurans): mtgA, Biosynthetic peptidoglycan transglycosylase (Q1LIV1; by sequence model)
- Cupriavidus pinatubonensis (strain JMP 134 / LMG 1197) (Cupriavidus necator (strain JMP 134)): mtgA, Biosynthetic peptidoglycan transglycosylase (Q46XB8; by sequence model)
- Cyanophora paradoxa: ftsW, Putative peptidoglycan glycosyltransferase FtsW (P48280; by similarity)
- Cytophaga hutchinsonii (strain ATCC 33406 / DSM 1761 / CIP 103989 / NBRC 15051 / NCIMB 9469 / D465): mtgA, Biosynthetic peptidoglycan transglycosylase (Q11VI0; by sequence model)
- Dechloromonas aromatica (strain RCB): mtgA, Biosynthetic peptidoglycan transglycosylase (Q478U7; by sequence model)
- Dichelobacter nodosus (strain VCS1703A): ftsW, Probable peptidoglycan glycosyltransferase FtsW (A5EY04; by sequence model)
- Ectopseudomonas mendocina (strain ymp) (Pseudomonas mendocina): mtgA, Biosynthetic peptidoglycan transglycosylase (A4Y001; by sequence model)
- Enterococcus hirae: ftsW, Probable peptidoglycan glycosyltransferase FtsW (Q47866; by similarity)
- Escherichia coli (strain 55989 / EAEC): mtgA, Biosynthetic peptidoglycan transglycosylase (B7LHS1; by sequence model)
- Escherichia coli (strain ATCC 8739 / DSM 1576 / NBRC 3972 / NCIMB 8545 / WDCM 00012 / Crooks): mtgA, Biosynthetic peptidoglycan transglycosylase (B1IQR5; by sequence model)
- Escherichia coli (strain K12 / DH10B): mtgA, Biosynthetic peptidoglycan transglycosylase (B1XHI3; by sequence model)
- Escherichia coli (strain K12 / MC4100 / BW2952): mtgA, Biosynthetic peptidoglycan transglycosylase (C4ZSU7; by sequence model)
- Escherichia coli (strain SE11): mtgA, Biosynthetic peptidoglycan transglycosylase (B6I1T1; by sequence model)
- Escherichia coli (strain SMS-3-5 / SECEC): mtgA, Biosynthetic peptidoglycan transglycosylase (B1LGH4; by sequence model)
- Escherichia coli (strain UTI89 / UPEC): mtgA, Biosynthetic peptidoglycan transglycosylase (Q1R6C6; by sequence model)
- Escherichia coli O127:H6 (strain E2348/69 / EPEC): mtgA, Biosynthetic peptidoglycan transglycosylase (B7UJU8; by sequence model)
- Escherichia coli O139:H28 (strain E24377A / ETEC): mtgA, Biosynthetic peptidoglycan transglycosylase (A7ZSA7; by sequence model)
- Escherichia coli O157:H7: ftsW, Probable peptidoglycan glycosyltransferase FtsW (P0ABG6; by sequence model); mrdB, Peptidoglycan glycosyltransferase MrdB (P0ABG8; by sequence model); mtgA, Biosynthetic peptidoglycan transglycosylase (Q8X9I1; by sequence model)
- Escherichia coli O157:H7 (strain EC4115 / EHEC): mtgA, Biosynthetic peptidoglycan transglycosylase (B5YSU1; by sequence model)
- Escherichia coli O17:K52:H18 (strain UMN026 / ExPEC): mtgA, Biosynthetic peptidoglycan transglycosylase (B7NDJ2; by sequence model)
- Escherichia coli O1:K1 / APEC: mtgA, Biosynthetic peptidoglycan transglycosylase (A1AGA9; by sequence model)
- Escherichia coli O45:K1 (strain S88 / ExPEC): mtgA, Biosynthetic peptidoglycan transglycosylase (B7MBX7; by sequence model)
- Escherichia coli O6:H1 (strain CFT073 / ATCC 700928 / UPEC): ftsW, Probable peptidoglycan glycosyltransferase FtsW (P0ABG5; by sequence model); mtgA, Biosynthetic peptidoglycan transglycosylase (Q8FD68; by sequence model)
- Escherichia coli O6:K15:H31 (strain 536 / UPEC): mtgA, Biosynthetic peptidoglycan transglycosylase (Q0TCQ1; by sequence model)
- Escherichia coli O7:K1 (strain IAI39 / ExPEC): mtgA, Biosynthetic peptidoglycan transglycosylase (B7NKS5; by sequence model)
- Escherichia coli O8 (strain IAI1): mtgA, Biosynthetic peptidoglycan transglycosylase (B7M0S6; by sequence model)
- Escherichia coli O81 (strain ED1a): mtgA, Biosynthetic peptidoglycan transglycosylase (B7N364; by sequence model)
- Escherichia coli O9:H4 (strain HS): mtgA, Biosynthetic peptidoglycan transglycosylase (A8A523; by sequence model)
- Francisella salina: ftsW, Probable peptidoglycan glycosyltransferase FtsW (F8GAB4; by sequence model)
- Geobacter metallireducens (strain ATCC 53774 / DSM 7210 / GS-15): ftsW, Probable peptidoglycan glycosyltransferase FtsW (Q39YM0; by sequence model)
- Geobacter sp. (strain M18): ftsW, Probable peptidoglycan glycosyltransferase FtsW (E8WSG3; by sequence model)
- Geobacter sulfurreducens (strain ATCC 51573 / DSM 12127 / PCA): ftsW, Probable peptidoglycan glycosyltransferase FtsW (Q748D5; by sequence model)
- Geobacter sulfurreducens (strain DL-1 / KN400): ftsW, Probable peptidoglycan glycosyltransferase FtsW (D7AEL2; by sequence model)
- Haemophilus ducreyi (strain 35000HP / ATCC 700724): ftsW, Probable peptidoglycan glycosyltransferase FtsW (Q7VP55; by sequence model)
- Haemophilus influenzae (strain ATCC 51907 / DSM 11121 / KW20 / Rd): mrcA, Penicillin-binding protein 1A (P31776; by similarity); mrdB, Peptidoglycan glycosyltransferase MrdB (P44468; by sequence model); mtgA, Biosynthetic peptidoglycan transglycosylase (P44890; by sequence model); ftsW, Probable peptidoglycan glycosyltransferase FtsW (P45064; by sequence model); mrcB, Penicillin-binding protein 1B (P45345; by similarity)
- Haemophilus influenzae (strain PittEE): mtgA, Biosynthetic peptidoglycan transglycosylase (A5UDP3; by sequence model)
- Hahella chejuensis (strain KCTC 2396): ftsW, Probable peptidoglycan glycosyltransferase FtsW (Q2S9Z1; by sequence model)
- Halomonas elongata (strain ATCC 33173 / DSM 2581 / NBRC 15536 / NCIMB 2198 / 1H9): ftsW, Probable peptidoglycan glycosyltransferase FtsW (E1V9L1; by sequence model)
- Halorhodospira halophila (strain DSM 244 / SL1) (Ectothiorhodospira halophila (strain DSM 244 / SL1)): ftsW, Probable peptidoglycan glycosyltransferase FtsW (A1WYU4; by sequence model)
- Halothiobacillus neapolitanus (strain ATCC 23641 / DSM 15147 / CIP 104769 / NCIMB 8539 / c2) (Thiobacillus neapolitanus): ftsW, Probable peptidoglycan glycosyltransferase FtsW (D0KXY3; by sequence model)
- Helicobacter pylori (strain ATCC 700392 / 26695) (Campylobacter pylori): ftsW, Probable peptidoglycan glycosyltransferase FtsW (P56096; by similarity); mrdB, Peptidoglycan glycosyltransferase MrdB (P56098; by sequence model)
- Helicobacter pylori (strain J99 / ATCC 700824) (Campylobacter pylori J99): ftsW, Probable peptidoglycan glycosyltransferase FtsW (Q9ZJ48; by similarity); mrdB, Peptidoglycan glycosyltransferase MrdB (Q9ZLA0; by sequence model)
- Herminiimonas arsenicoxydans: mtgA, Biosynthetic peptidoglycan transglycosylase (A4G8N2; by sequence model)
- Hydrogenovibrio crunogenus (strain DSM 25203 / XCL-2) (Thiomicrospira crunogena): ftsW, Probable peptidoglycan glycosyltransferase FtsW (Q31I60; by sequence model)
- Idiomarina loihiensis (strain ATCC BAA-735 / DSM 15497 / L2-TR): ftsW, Probable peptidoglycan glycosyltransferase FtsW (Q5R0M2; by sequence model)
- Jannaschia sp. (strain CCS1): mtgA, Biosynthetic peptidoglycan transglycosylase (Q28VR9; by sequence model)
- Janthinobacterium sp. (strain Marseille) (Minibacterium massiliensis): mtgA, Biosynthetic peptidoglycan transglycosylase (A6T2A4; by sequence model)
- Klebsiella oxytoca: mtgA, Biosynthetic peptidoglycan transglycosylase (Q48465; by sequence model)
- Lactococcus lactis subsp. cremoris (Streptococcus cremoris): ftsW, Probable peptidoglycan glycosyltransferase FtsW (P27174; by similarity)
- Lactococcus lactis subsp. lactis (strain IL1403) (Streptococcus lactis): ftsW, Probable peptidoglycan glycosyltransferase FtsW (P58119; by similarity)
- Laribacter hongkongensis (strain HLHK9): ftsW, Probable peptidoglycan glycosyltransferase FtsW (C1D5L8; by sequence model); mtgA, Biosynthetic peptidoglycan transglycosylase (C1D8R6; by sequence model)
- Legionella pneumophila subsp. pneumophila (strain Philadelphia 1 / ATCC 33152 / DSM 7513): ftsW, Probable peptidoglycan glycosyltransferase FtsW (Q5ZSA4; by sequence model)
- Mannheimia succiniciproducens (strain KCTC 0769BP / MBEL55E): mtgA, Biosynthetic peptidoglycan transglycosylase (Q65S86; by sequence model)
- Marinobacter nauticus (strain ATCC 700491 / DSM 11845 / VT8) (Marinobacter aquaeolei): ftsW, Probable peptidoglycan glycosyltransferase FtsW (A1U3F9; by sequence model)
- Marinomonas mediterranea (strain ATCC 700492 / JCM 21426 / NBRC 103028 / MMB-1): ftsW, Probable peptidoglycan glycosyltransferase FtsW (F2JVW9; by sequence model)
- Marinomonas sp. (strain MWYL1): mtgA, Biosynthetic peptidoglycan transglycosylase (A6VRW7; by sequence model)
- Mesorhizobium japonicum (strain LMG 29417 / CECT 9101 / MAFF 303099) (Mesorhizobium loti (strain MAFF 303099)): mtgA, Biosynthetic peptidoglycan transglycosylase (Q98FG8; by sequence model)
- Mesostigma viride (Green alga): ftsW, Putative peptidoglycan glycosyltransferase FtsW (Q9MUM4; by similarity)
- Methylobacillus flagellatus (strain ATCC 51484 / DSM 6875 / VKM B-1610 / KT): mtgA, Biosynthetic peptidoglycan transglycosylase (Q1GYH8; by sequence model)
- Methylococcus capsulatus (strain ATCC 33009 / NCIMB 11132 / Bath): ftsW, Probable peptidoglycan glycosyltransferase FtsW (Q604V6; by sequence model)
- Methylomonas methanica (strain DSM 25384 / MC09): ftsW, Probable peptidoglycan glycosyltransferase FtsW (F9ZZQ0; by sequence model)
- Moranella endobia (strain PCIT): ftsW, Probable peptidoglycan glycosyltransferase FtsW (F7XXN9; by sequence model)
- Mycobacterium bovis (strain ATCC BAA-935 / AF2122/97): rodA, Peptidoglycan glycosyltransferase RodA (P63761; by similarity); ftsW, Probable peptidoglycan glycosyltransferase FtsW (P63763; by similarity)
